Regulon: NrdR regulon
Species: Propionibacterium acnes KPA171202
Database: RegPrecise 3
Biological process: Deoxyribonucleotide biosynthesis
Effector: Deoxyribonucleotides
Regulator family: NrdR
Regulator locus tag: PPA1025
Regulog: NrdR - Frankineae/Propionibacterineae/Pseudonocardiaceae
Regulator type: Transcription factor
Regulation mode: repressor
Size: 6 genes in 3 operons
Method: comparative genomics reconstruction; positions are relative to the first gene's start codon

Regulated operons:
- nrdD-nrdG. Sites: ACCCTTTATCTTGTGC at -317 (score 4.2); GCACCAGATGTAGGGG at -285 (score 5). Genes: nrdD (PPA2137): Ribonucleotide reductase of class III (anaerobic), large subunit (EC 1.17.4.2); nrdG (PPA2136): Ribonucleotide reductase of class III (anaerobic), activating protein (EC 1.97.1.4).
- nrdA-nrdB. Site: GCCCTTCATATAGTGA at -321 (score 4.2). Genes: nrdA (PPA2121): Ribonucleotide reductase of class Ia (aerobic), alpha subunit (EC 1.17.4.1); nrdB (PPA2122): Ribonucleotide reductase of class Ia (aerobic), beta subunit (EC 1.17.4.1).
- nrdR-nrdJ. Sites: ATACCAGATGTTGTGG at -128 (score 4.7); TCCCTATAAGTTGTGT at -97 (score 4). Genes: nrdR (PPA1025): Ribonucleotide reductase transcriptional regulator NrdR; nrdJ (PPA1026): Ribonucleotide reductase of class II (coenzyme B12-dependent) (EC 1.17.4.1) @ intein-containing.
